MNXR205590: reaction in the MetaNetX namespace

Reaction: 1-phosphatidyl-1D-myo-inositol 3-phosphate(3-) (MNXM1560693) + phosphate (MNXM9) = 1-phosphatidyl-1D-myo-inositol 3,5-bisphosphate(5-) (MNXM1564051) + H2O (WATER)
Not balanced or not checked.
Compounds:
- 1-phosphatidyl-1D-myo-inositol 3-phosphate(3-) (MNXM1560693; vmhM:pail3p_hs), C11H20O16P2, charge 0, SMILES O=C(O)C[C@H](COP(=O)(O)O[C@@H]1[C@H](O)[C@H](OP(=O)(O)O)[C@@H](O)[C@H](O)[C@H]1O)C(=O)O
- phosphate (MNXM9; chebi:43474), HO4P, charge -2, SMILES [H]OP(=O)([O-])[O-]
- 1-phosphatidyl-1D-myo-inositol 3,5-bisphosphate(5-) (MNXM1564051; vmhM:pail35p_hs), C11H14O19P3*2, charge -5, SMILES [*]C(=O)OC[C@H](COP(=O)([O-])O[C@@H]1[C@H](O)[C@H](OP(=O)([O-])[O-])[C@@H](O)[C@H](OP(=O)([O-])[O-])[C@H]1O)OC([*])=O
- H2O (WATER; mnx:WATER), H2O, charge 0, SMILES [H]O[H]

The same reaction in each source database:
- VMH HMR_6545: Water + 1-phosphatidyl-1D-myo-inositol 3,5-bisphosphate(5-) => hydrogenphosphate + 1-phosphatidyl-1D-myo-inositol 3-phosphate(3-)
